Candidate interactors and their putative postion in the Frizzled signaling pathway
An optimized split-ubiquitin cDNA-library screening system to identify novel interactors of the human Frizzled 1 receptor. Dietmar Dirnberger, et al. Nucleic Acids Res. 2008 Apr;36(6):e37-e37. PMC2330230, F9

Schematic representation of candidate interactors and their putative postion in the Frizzled signaling pathway. Frizzled-CRU bait and prey proteins (shown in red) are indicated. Arrows with solid lines represent associations based on literature knowledge, dotted lines represent speculative associations. Arrows marked with ‘B’ represents ‘physical interaction (binding)’. Abbreviations: APC, adenomatous polyposis of the colon; CaMKII, calcium/calmodulindependent protein kinase II; cAMP, cyclic adenosine monophosphate; CREB, cAMP responsive element binding protein; Dsh, Dishevelled; EGFR, epidermal growth factor receptor; FRIED, frizzled interaction and ectoderm development; GEFT, RAC/CDC42/Rho exchange factor guanyl-nucleotide exchange factor; GSK3β, glycogen synthase kinase-3; HDAC, histone deacetylase; LEF/TCF, lymphoid enhancer factor/T-cell transcription factor; notoGEF, Xenopus notochord expressed Rho-specific guanine nucleotide exchange factor; PKA, protein kinase A; PKC, protein kinase C; Rac, ras-related C3 botulinum toxin substrate; Rho, Rho (Ras homology) subfamily of Ras-like small GTPases; RPTP, receptor-type protein tyrosine phosphatase; Wnt, wingless-type MMTV integration site family member.

Automatic matches of the figure's words to Homo sapiens gene names (unchecked): EGFR, RHOA, NOTO, APC, HDAC1, CREB1
Automatic matches of the figure's words to Mus musculus gene names (unchecked): Egfr, Rhoa, Noto, Apc, Hdac1, Creb1
